Organism: Homo sapiens
Category: Drug Action

Compounds and other labels in the diagram:
Fentanyl

Pathway: Fentanyl Drug Metabolism Action Pathway (SMP0143252)